Organism: Homo sapiens

Complexes listed under this subunit:
1. [this subunit] x5 [PDB; PDB:2uzc]

Subunit: PDLIM5